Complex: Little elongation complex, ELL2 variant
Organism: Homo sapiens
Complex Portal accession: CPX-2713

Regulates the initiation and elongation of RNA polymerase II (Pol II)-transcribed genes encoding small nuclear RNAs (snRNAs). Recruited by Mediator complex (CPX-3227) subunit MED26 (O95402) to regulate transcription termination at replication-dependent histone and snRNA genes and 3′-processing of mRNAs encoding replication-dependent histones and snRNA precursors into mature, non-polyadenylated transcripts.

Gene Ontology: transcription elongation factor complex (GO:0008023); positive regulation of snRNA transcription by RNA polymerase II (GO:1905382)

Components:
ELL2 (RNA polymerase II elongation factor ELL2, UniProt O00472)
ICE2 (Little elongation complex subunit 2, UniProt Q659A1)
ZC3H8 (Zinc finger CCCH domain-containing protein 8, UniProt Q8N5P1)
ICE1 (Little elongation complex subunit 1, UniProt Q9Y2F5)

Reactome: R-HSA-6807410
Evidence: biological system reconstruction evidence based on inference from background scientific knowledge used in manual assertion (ECO:0005547)
References: PMID 25575120, PMID 23932780, PMID 32102997